Text mining of the figure suggests these Homo sapiens genes: SLC1A5, G6PD, MPI, C2, GPD1, PC, SLC25A1, ACLY

Caption: Glucose metabolism of dormant cancer cells and its interplay with other metabolic pathways. In most dormant cancer cells (DCCs), glucose metabolism is marked by attenuated glycolysis and enhanced oxidative phosphorylation (OXPHOS), driven by the upregulation of IDH3, SLC25A1, PC, and ATP synthase. By contrast, in luminal breast cancer, DCCs display reduced OXPHOS. The glucose metabolism of DCCs is tightly linked to lipid, amino acid, and nucleotide metabolism, with GPD1, ACLY, PSAT1, and G6PD serving as pivotal regulators. (Upward/downward arrows denote the upregulation/downregulation of key enzymes, while green stars indicate specific expression.) Abbreviations: GLUT, glucose transporter; G6P, glucose-6-phosphate; F6P, fructose-6-phosphate; F1,6BP, fructose 1–6 bisphosphate; GA3P, glyceraldehyde-3-phosphate; DHAP, dihydroxyacetone phosphate; NAD+, nicotinamide adenine dinucleotide; NADH, reduced nicotinamide adenine dinucleotide; 1,3BPG, 1,3-bisphosphoglycerate; 3PG, 3-phosphoglycerate; 2PG, 2-phosphoglycerate; PEP, phosphoenolpyruvate; MCT, monocarboxylate transporter; MPC, mitochondrial pyruvate carrier; OAA, oxaloacetate; IDH3, isocitrate dehydrogenase 3; α-KG, alpha-ketoglutarate; SucCoA, succinyl-CoA; FAD, flavine-adenine dinucleotide; FADH2, dihydroflavine-adenine dinucleotide; TCA, tricarboxylic acid; Gln, glutamine; Glu, glutamate; NADP+, nicotinamide adenine dinucleotide phosphate; NADPH, reduced nicotinamide adenine dinucleotide phosphate; CI, complex I; CII, complex II; CIII, complex III; Cytc, cytochrome c; CIV, complex IV; ADP, adenosine diphosphate; ATP, adenosine triphosphate; G6PD, glucose-6-phosphate dehydrogenase; 6PGL, 6-phosphogluconolactone; 6-PGA, 6-Phosphogluconate; Ru5P, ribulose 5-phosphate; R5P, ribose 5-phosphate; PRPP, phosphoribosyl pyrophosphate; PPP, pentose phosphate pathway; MPI, mannose phosphate isomerase; M6P, mannose-6-phosphate; 3PHP, 3-phosphohydroxypyruvate; PSAT1, phosphoserine aminotransferase 1; 3PS, 3-phosphoserine; Ser, serine; SLC1A5, serine transporter; PC, pyruvate carboxylase; SLC25A1, mitochondrial citrate carrier; GPD1, glycerol 3-phosphate dehydrogenase 1; G3P, glycerol-3-phosphate
Paper: Decoding the metabolic cipher of dormant cancer cells: molecular mechanisms and therapeutic potentials. Yuao Qin, et al. Cell Commun Signal. 2026;24(NA). PMC13295664, F2
Pathway figure: Glucose metabolism of dormant cancer cells and its interplay with other metabolic pathways
